Organism: Escherichia coli K-12 MG1655
EC: 2.7.3.9
Location: Cytoplasm (Probable)
General function: Involved in protein binding
Specific function: Component of the phosphoenolpyruvate-dependent nitrogen- metabolic phosphotransferase system (nitrogen-metabolic PTS), that seems to be involved in regulating nitrogen metabolism. Enzyme I- Ntr transfers the phosphoryl group from phosphoenolpyruvate (PEP) to the phosphoryl carrier protein (NPr). Could function in the transcriptional regulation of sigma-54 dependent operons in conjunction with the NPr (ptsO) and EIIA-Ntr (ptsN) proteins

## Pathways
Phosphotransferase system (PTS) (ec02060)

## Reactions
Phosphoenolpyruvic acid + Protein histidine <=> Pyruvic acid + Protein N(pi)-phospho-L-histidine

## Metabolites
Phosphoenolpyruvic acid; Pyruvic acid

## Gene Ontology
Component: cell part; cytoplasm; intracellular part
Function: catalytic activity; cation transmembrane transporter activity; cation:sugar symporter activity; ion transmembrane transporter activity; phosphoenolpyruvate-protein phosphotransferase activity; phosphotransferase activity, nitrogenous group as acceptor; solute:cation symporter activity; substrate-specific transmembrane transporter activity; sugar:hydrogen symporter activity; transferase activity; transferase activity, transferring phosphorus-containing groups; transmembrane transporter activity; transporter activity
Process: carbohydrate transport; cellular metabolic process; establishment of localization; metabolic process; phosphate metabolic process; phosphoenolpyruvate-dependent sugar phosphotransferase system; phosphorus metabolic process; phosphorylation; transport

## References
PMID 9278503, PMID 7896715, PMID 16738553, PMID 10473571, PMID 8973315

Protein: Phosphoenolpyruvate-protein phosphotransferase ptsP (ptsP, b2829, UniProt P37177); also called Enzyme I-Ntr, Phosphotransferase system, enzyme I